MNXR152236: Sucrose phosphate synthase

Reaction: UDP (MNXM1102128) + H(+) (MNXM1) + sucrose 6(F)-phosphate (MNXM725918) = beta-D-fructose 6-phosphate (MNXM1107898) + UDP-alpha-D-glucose (MNXM1364019)
Mass and charge balanced.
Compounds:
- UDP (MNXM1102128; chebi:58223), C9H11N2O12P2, charge -3, SMILES O=C1C=CN([C@@H]2O[C@H](COP(=O)([O-])OP(=O)([O-])[O-])[C@@H](O)[C@H]2O)C(=O)N1
- H(+) (MNXM1; mnx:PROTON), H, charge 1, SMILES [H+]
- sucrose 6(F)-phosphate (MNXM725918; chebi:57723), C12H21O14P, charge -2, SMILES O=P([O-])([O-])OC[C@H]1O[C@@](CO)(O[C@H]2O[C@H](CO)[C@@H](O)[C@H](O)[C@H]2O)[C@@H](O)[C@@H]1O
- beta-D-fructose 6-phosphate (MNXM1107898; chebi:57634), C6H11O9P, charge -2, SMILES O=P([O-])([O-])OC[C@H]1O[C@](O)(CO)[C@@H](O)[C@@H]1O
- UDP-alpha-D-glucose (MNXM1364019; chebi:58885), C15H22N2O17P2, charge -2, SMILES O=C1C=CN([C@@H]2O[C@H](COP(=O)([O-])OP(=O)([O-])O[C@H]3O[C@H](CO)[C@@H](O)[C@H](O)[C@H]3O)[C@@H](O)[C@H]2O)C(=O)N1
EC numbers: 2.4.1.14 (sucrose-phosphate synthase)

The same reaction in each source database:
- BiGG SPS (Sucrose phosphate synthase): H+ + Sucrose 6-phosphate + UDP C9H11N2O12P2 = D-Fructose 6-phosphate + UDPglucose
- KEGG R00766 (UDP-glucose:D-fructose-6-phosphate 2-alpha-D-glucosyltransferase): UDP-glucose + D-Fructose 6-phosphate <=> UDP + Sucrose 6'-phosphate
- MetaCyc SUCROSE-PHOSPHATE-SYNTHASE-RXN: UDP-alpha-D-glucose + beta-D-fructofuranose 6-phosphate => sucrose 6F-phosphate + UDP + H+
- Rhea 22172: beta-D-fructose 6-phosphate + UDP-alpha-D-glucose = sucrose 6(F)-phosphate + UDP + H(+)
- ModelSEED rxn00553 (UDP-glucose:D-fructose-6-phosphate 2-alpha-D-glucosyltransferase; R00766; UDPglucose:D-fructose-6-phosphate 2-alpha-D-glucosyltransferase): UDP-glucose + D-fructose-6-phosphate = UDP + 6-Phosphosucrose
- ModelSEED rxn15062 (UDP-glucose:D-fructose-6-phosphate 2-alpha-D-glucosyltransferase; R06073; SPS; UDP-glucose-fructose-phosphate glucosyltransferase; sucrose 6-phosphate synthase; sucrose phosphate synthase; sucrose phosphate synthetase; sucrose phosphate-uridine diphosphate glucosyltransferase; sucrose-phosphate synthase; sucrosephosphate-UDP glucosyltransferase; uridine diphosphoglucose-fructose phosphate glucosyltransferase): UDP-glucose + beta-D-Fructose 6-phosphate = UDP + 6-Phosphosucrose
- ModelSEED rxn27254 (uridine diphosphoglucose-fructose phosphate glucosyltransferase; SPS; SUCROSE-PHOSPHATE-SYNTHASE-RXN.c; UDP-glucose-fructose-phosphate glucosyltransferase; UDP-glucose:D-fructose-6-phosphate 2-alpha-D-glucosyltransferase; sucrose 6-phosphate synthase; sucrose phosphate synthase; sucrose phosphate synthetase; sucrose phosphate-uridine diphosphate glucosyltransferase; sucrose-phosphate synthase; sucrosephosphate-UDP glucosyltransferase): beta-D-Fructose 6-phosphate + UDP-GLUCOSE = UDP + 6-Phosphosucrose
